Caption: Detection of differentially expressed K+-responsive protein species involved in the JA biosynthetic pathway. It is postulated that free α-linolenic acid forms 13(S)-hydroperoxyoctadecatrienoic acid by the action of lipoxygenase (LOX). The resulting hydroperoxide, 13(S)-hydroperoxyoctadecatrienoic acid (13-HPOT) is converted into an unstable allene oxide, 12,13(S)-epoxy-(9Z,11E,15Z)- octadecatrienoic acid (12,13-EOT), by allene oxide synthase (AOS). Allene oxide cyclase (AOC) catalyzes the cyclization of 12,13-EOT to yield 12-oxo-phytodienoic acid (OPDA). OPDA is transported from the plastid into the peroxisome, where it is reduced by the action of OPDA reductase 3 (OPR3) and after three cycles of β-oxidation involved in acyl-CoA oxidase (ACX), afford (+)-iso-JA, which is subsequently isomerized to (-)-JA, a multifunctional protein (MFP) possessing 2-transenoyl-CoA hydratase and l-3-hydroxyacyl-CoA dehydrogenase activities, and (-)-JA then acts to modulate gene expression or can be further catabolized (, ). Altered abundance of the JA synthesis-related enzymes identified in this study is indicated using bar diagrams.
Paper: Large-scale Proteomics Combined with Transgenic Experiments Demonstrates An Important Role of Jasmonic Acid in Potassium Deficiency Response in Wheat and Rice. Gezi Li, et al. Mol Cell Proteomics. 2017 Nov;16(11):1889-1905. PMC5671998, F5
Pathway figure: Detection of differentially expressed K+-responsive protein species involved in the JA biosynthetic pathway
